Caption: Biosynthesis of Sec and de novo biosynthesis of cysteine. The biosynthesis of Sec occurs on its tRNA and the pathway begins with the attachment of serine to Sec tRNA[Ser]Sec by seryl-tRNA synthetase (SerS) in the presence of ATP. Phosphoseryl-tRNA kinase (PSTK) phosphorylates the serine moiety to form an intermediate, phosphoseryl-tRNA[Ser]Sec, that in turn is acted upon by Sec synthase (SecS), converting the phosphoserine moiety to an intermediate, likely aminoacrylyl-tRNA[Ser]Sec. SecS accepts selenophosphate (H2SePO3−; upper pathway), converting the intermediate to Sec-tRNA[Ser]Sec. Selenophosphate synthetase 2 (SPS2) synthesizes selenophosphate from selenide in the presence of ATP. In the lower pathway, sulfide can replace selenide in the reaction with SPS2, generating thiophosphate (H2SPO3−) that in turn can interact with SecS and PSer-tRNA[Ser]Sec to yield Cys-tRNA[Ser]Sec.
Paper: Selenium and selenocysteine: roles in cancer, health and development. Dolph L. Hatfield, et al. Trends Biochem Sci. ;39(3):112-120. PMC3943681, Figure 2
Pathway figure: Biosynthesis of Sec and de novo biosynthesis of cysteine
